Reaction: CPLX0-8074 (MNXM507190) = G6569-MONOMER (MNXM521727) + Cu(+) (MNXM734750)
Not balanced or not checked.
Compounds:
- CPLX0-8074 (MNXM507190; seedM:cpd29181)
- G6569-MONOMER (MNXM521727; seedM:cpd29271)
- Cu(+) (MNXM734750; chebi:49552), Cu, charge 1, SMILES [Cu+]

The same reaction in each source database:
- ModelSEED: G6569-MONOMER + Cu(I) = CPLX0-8074

Names: RXN0-6949.c

Source identifiers: ModelSEED rxn28789
MetaNetX MNXR178524
